MNXR176364: RXN-12309.c

Reaction: N,N'-diacetylchitobiose (MNXM1106005) = H2O (WATER)
Not balanced or not checked.
Compounds:
- N,N'-diacetylchitobiose (MNXM1106005; chebi:28681), C16H28N2O11, charge 0, SMILES CC(=O)N[C@H]1[C@H](O[C@H]2[C@H](O)[C@@H](NC(C)=O)C(O)O[C@@H]2CO)O[C@H](CO)[C@@H](O)[C@@H]1O
- H2O (WATER; mnx:WATER), H2O, charge 0, SMILES [H]O[H]
EC numbers: 3.2.1.-

The same reaction in each source database:
- ModelSEED rxn22768 (RXN-12309.c): H2O = Chitobiose
- ModelSEED rxn22769 (RXN-12309.w): H2O = Chitobiose
